CARD6 (Homo sapiens): relations recorded in Comparative Toxicogenomics Database
Gene-to-gene relations here were derived automatically, often by joining two papers through a shared chemical. They need not mean that one gene acts on the other.

CARD6 has its expression controlled by INS [PMID 28628672]; NOG [PMID 27188386].
CARD6 is affected by 17beta-estradiol [PMID 20106945, 22574217, 23373633, 32145629]; 2,2',4,4'-Tetrabromodiphenyl ether [PMID 19095052]; 3-isobutyl-1-methyl-7H-xanthine [PMID 28628672]; 4,4'-sulfonyldiphenol [PMID 28628672]; Arsenic Trioxide [PMID 24345465]; Copper [PMID 20971185]; Delta(9)-tetrahydrocannabinol [PMID 29408467, 29691375]; N(alpha)-methyl-L-tryptophan [PMID 31054353]; afimoxifene [PMID 23373633]; aflatoxin B1 [PMID 19770486, 20106945, 21641981]; all-trans-retinoic acid [PMID 23830798, 33167477]; alpha phellandrene [PMID 25075043]; aristolochic acid A [PMID 33212167]; benzo[a]pyrene [PMID 20106945, 22610609]; bisphenol A [PMID 28628672]; calcitriol [PMID 21592394]; copper(II) oxide [PMID 22077320]; copper(II) sulfate [PMID 19549813]; cyclosporin A [PMID 20106945]; cylindrospermopsin [PMID 24921660]; dexamethasone [PMID 28628672]; dorsomorphin [PMID 27188386]; doxorubicin [PMID 29803840]; indometacin [PMID 28628672]; methylmercury chloride [PMID 28001369].
CARD6 is affected by nickel atom [PMID 23195993]; paracetamol [PMID 21420995, 29067470, 33387578]; paraquat [PMID 18836921]; perfluorononanoic acid [PMID 32588087]; phenobarbital [PMID 19159669]; phenylmercury acetate [PMID 27188386]; sanguinarine [PMID 24345465]; silicon dioxide [PMID 25895662]; testosterone [PMID 21592394]; urethane [PMID 28818685]; valproic acid [PMID 29154799].